Pathway: protein lipoylation via endogenous pathway
Organism: Haemophilus influenzae (strain PittEE)

Class: Protein modification

Sub-pathway: protein N(6)-(lipoyl)lysine from octanoyl-[acyl-carrier-protein]
Step 1 of 2: Octanoyltransferase, gene lipB (CGSHiEE_03175), UniProt A5UBB1, EC 2.3.1.181
  octanoyl-[ACP] + L-lysyl-[protein] = N(6)-octanoyl-L-lysyl-[protein] + holo-[ACP] + H(+) [RHEA:17665]
  Location: Cytoplasm
  Function: Catalyzes the transfer of endogenously produced octanoic acid from octanoyl-acyl-carrier-protein onto the lipoyl domains of lipoate-dependent enzymes. Lipoyl-ACP can also act as a substrate although octanoyl-ACP is likely to be the physiological substrate.
  Evidence for the pathway: by sequence model
Step 2 of 2: Lipoyl synthase, gene lipA (CGSHiEE_03180), UniProt A5UBB2, EC 2.8.1.8
  [[Fe-S] cluster scaffold protein carrying a second [4Fe-4S](2+) cluster] + N(6)-octanoyl-L-lysyl-[protein] + 2 oxidized [2Fe-2S]-[ferredoxin] + 2 S-adenosyl-L-methionine + 4 H(+) = [[Fe-S] cluster scaffold protein] + N(6)-[(R)-dihydrolipoyl]-L-lysyl-[protein] + 4 Fe(3+) + 2 hydrogen sulfide + 2 5'-deoxyadenosine + 2 L-methionine + 2 reduced [2Fe-2S]-[ferredoxin] [RHEA:16585]
  Cofactors: [4Fe-4S] cluster
  Location: Cytoplasm
  Function: Catalyzes the radical-mediated insertion of two sulfur atoms into the C-6 and C-8 positions of the octanoyl moiety bound to the lipoyl domains of lipoate-dependent enzymes, thereby converting the octanoylated domains into lipoylated derivatives.
  Evidence for the pathway: by sequence model
